Recon3D: Fructose and mannose metabolism
Organism: Homo sapiens
23 reactions and 31 genes.

1. Fucokinase (FK), EC 2.7.1.52
   ATP + L-Fucose => ADP + L-Fucose 1-phosphate + H+  (cytosol)
   Genes: FCSK

2. Fucose-1-phosphate guanylyltransferase (F1PGT), EC 2.7.7.30
   L-Fucose 1-phosphate + GTP + H+ <=> GDP-L-fucose + Diphosphate  (cytosol)
   Genes: FPGT or TNNI3K

3. Hexokinase (D-mannose:ATP) (HEX4), EC 2.7.1.1, 2.7.1.7
   ATP + D-Mannose => ADP + H+ + D-Mannose 6-phosphate  (cytosol)
   Genes: HK1 or GCK or HK1 or GCK or HK1 or HK2 or HK1 or HK1 or HK3 or HKDC1 or GCK

4. Phosphomannomutase (PMANM), EC 5.4.2.8
   D-Mannose 1-phosphate <=> D-Mannose 6-phosphate  (cytosol)
   Genes: PMM1 or PGM2 or PMM2

5. Mannose-6-phosphate isomerase (MAN6PI), EC 5.3.1.8
   D-Mannose 6-phosphate <=> D-Fructose 6-phosphate  (cytosol)
   Genes: MPI

6. 6 phosphofructo 2 kinase (PFK26), EC 2.7.1.105
   ATP + D-Fructose 6-phosphate => ADP + D Fructose 2 6 bisphosphate + H+  (cytosol)
   Genes: PFKFB4 or PFKFB1 or PFKFB3 or PFKFB2

7. Fructose 2 6 bisphosphate 2 phosphatase (FBP26), EC 3.1.3.46
   D Fructose 2 6 bisphosphate + H2O => D-Fructose 6-phosphate + Phosphate  (cytosol)
   Genes: FBP1 or PFKFB4 or PFKFB1 or PFKFB3 or PFKFB2 or FBP2

8. UTP:D-fructose-6-phosphate 1-phosphotransferase EC:2.7.1.11 (r0191)
   D-Fructose 6-phosphate + UTP => D-Fructose 1,6-bisphosphate + H+ + UDP  (cytosol)
   Genes: PFKL

9. Mannose 1 phosphate guanylyltransferase (MAN1PT), EC 2.7.7.13
   GTP + H+ + D-Mannose 1-phosphate => GDP-D-mannose + Diphosphate  (cytosol)
   Genes: GMPPA or GMPPB

10. GDP-D-mannose dehydratase (GMAND), EC 4.2.1.47
   GDP-D-mannose => GDP-4-dehydro-6-deoxy-D-mannose + H2O  (cytosol)
   Genes: GMDS

11. GDP-L-fucose synthase (GFUCS), EC 1.1.1.271
   GDP-4-dehydro-6-deoxy-D-mannose + H+ + NADPH => GDP-L-fucose + NADP+  (cytosol)
   Genes: GFUS

12. Glycolysis / Glyconeogenesis EC:2.7.1.1 (r0361)
   DATP + D-Mannose => DADP + H+ + D-Mannose 6-phosphate  (cytosol)
   Genes: HK1 or HK2 or HK3

13. Mannose-1-phosphate guanylyltransferase (GDP) (MAN1PT2), EC 2.7.7.22
   GDP + H+ + D-Mannose 1-phosphate => GDP-D-mannose + Phosphate  (cytosol)
   Genes: GMPPA or GMPPA or GMPPB or GMPPB

14. Glycolysis / Glyconeogenesis EC:2.7.1.1 (r0360)
   ITP + D-Mannose => H+ + IDP + D-Mannose 6-phosphate  (cytosol)
   Genes: HK1 or HK2 or HK3

15. Ketohexokinase (KHK), EC 2.7.1.3
   ATP + D-Fructose => ADP + D-Fructose 1-phosphate + H+  (cytosol)
   Genes: KHK or KHK

16. D Fructose 1 phosphate D glyceraldehyde 3 phosphate lyase (FBA2), EC 4.1.2.13
   D-Fructose 1-phosphate <=> Dihydroxyacetone phosphate + D-Glyceraldehyde  (cytosol)
   Genes: ALDOA or ALDOA or ALDOA or ALDOB or ALDOC

17. Triokinase (TRIOK), EC 2.7.1.28
   ATP + D-Glyceraldehyde => ADP + Glyceraldehyde 3-phosphate + H+  (cytosol)

18. D sorbitol dehydrogenase  D fructose producing (SBTD_D2), EC 1.1.1.14, 1.1.1.15
   NAD+ + D-Sorbitol => D-Fructose + H+ + NADH  (cytosol)
   Genes: SORD

19. Glycolysis / Glyconeogenesis EC:2.7.1.1 (r0358)
   DATP + D-Fructose => DADP + D-Fructose 6-phosphate + H+  (cytosol)
   Genes: HK1 or HK2 or HK3

20. Hexokinase (D-fructose:ATP) (HEX7), EC 2.7.1.1, 2.7.1.4
   ATP + D-Fructose => ADP + D-Fructose 6-phosphate + H+  (cytosol)
   Genes: GCK or GCK or HK1 or HK1 or HK3 or HK1 or HK2 or GCK or HK1 or HKDC1 or HK1

21. Glycolysis / Glyconeogenesis EC:2.7.1.1 (r0357)
   D-Fructose + ITP => D-Fructose 6-phosphate + H+ + IDP  (cytosol)
   Genes: HK1 or HK2 or HK3

22. D sorbitol reductase (SBTR), EC 1.1.1.72, 1.1.1.19, 1.1.1.21, 1.1.1.2
   D-Glucose + H+ + NADPH => NADP+ + D-Sorbitol  (cytosol)
   Genes: AKR7A2 or AKR1A1 or AKR1B1 or AKR1A1

23. Aldehyde Reductase (RE1342C), EC 1.1.1.21
   NAD+ + D-Sorbitol <=> D-Glucose + H+ + NADH  (cytosol)